Pathway: lipoprotein biosynthesis (N-acyl transfer)
Organism: Mycobacterium tuberculosis (strain ATCC 25618 / H37Rv)

Class: Protein modification

Member: Bifunctional apolipoprotein N-acyltransferase/polyprenol monophosphomannose synthase, gene ppm1 (Rv2051c), UniProt O53493, EC 2.3.1.269, 2.4.1.-, 2.4.1.83
  N-terminal S-1,2-diacyl-sn-glyceryl-L-cysteinyl-[lipoprotein] + a glycerophospholipid = N-acyl-S-1,2-diacyl-sn-glyceryl-L-cysteinyl-[lipoprotein] + a 2-acyl-sn-glycero-3-phospholipid + H(+) [RHEA:48228] PMID:19661058
  a di-trans,poly-cis-dolichyl phosphate + GDP-alpha-D-mannose = a di-trans,poly-cis-dolichyl beta-D-mannosyl phosphate + GDP [RHEA:21184] PMID:11931640
  Location: Cell membrane; Multi-pass membrane protein
